C11orf63: innate immunity interactions
Curated in InnateDB. Organism: Homo sapiens.

APP interacts with C11orf63 (physical association). protein array, PMID 21832049